pirinixic acid (part 1 of 8)
Homo sapiens, Comparative Toxicogenomics Database, MeSH C006253

Pirinixic acid results in increased expression of mRNA:
- ACADVL, CXCL5, NEAT1, PLIN2 (PMID 18518955)
- CPT2, CYP2B6, CYP3A4 (PMID 27551952)
- LRMDA, RRAD, THRSP (PMID 35690182)
- PPARA, PPARG, PTGS2 (PMID 11840453)
- UGT1A1, UGT1A4, UGT1A6 (PMID 17151188)
- ANGPTL4, BMF (PMID 23811191)
- CPT1A, FABP1 (PMID 25092180)
- DBN1, SYP (PMID 28385499)
- PDCD4, TPD52 (PMID 21873647)
- PPARD, VDR (PMID 19667161)
- ACOX1 (PMID 24986865)
- ACSL4 (PMID 39067772)
- AKR1B10 (PMID 26198647)
- APOA1 (PMID 19883121)
- CYP1A1 (PMID 15521013)
- CYP4A11 (PMID 33749747)
- CYP4X1 (PMID 15797250)
- HMGCS2 (PMID 31676336)
- NPHS1 (PMID 16288986)
- PDK4 (PMID 15824748)
- SERPINE1 (PMID 10364093)
- SLC15A1 (PMID 16751172)
- UGT1A3 (PMID 17058234)

Pirinixic acid results in decreased expression of mRNA:
- ANKRD26, ANKRD30A, POTEB, POTEC, POTED (PMID 17070643)
- PDCD4, TNFAIP3, TPD52 (PMID 21873647)
- GNMT, NECTIN4 (PMID 35690182)
- APOA1 (PMID 7983038)
- CES1 (PMID 11409902)
- CYP7A1 (PMID 31676336)
- LDLR (PMID 23150725)

Pirinixic acid results in increased expression of protein:
- CYP4A10, UGT1A1, UGT1A4, UGT1A6 (PMID 17151188)
- ACSL4, RXRA (PMID 39067772)
- AHR (PMID 16137816)
- APOA1 (PMID 19445040)
- CYP4A11 (PMID 11101007)
- NPHS1 (PMID 16288986)
- PPARA (PMID 33749747)
- PTGS2 (PMID 11840453)

Pirinixic acid results in increased activity of protein:
- PPARD, RXRA (PMID 26135921)
- CAT (PMID 19571398)
- CYP1A1 (PMID 15521013)
- PPARA (PMID 10581215)
- PPARG (PMID 16386710)
- UGT1A4 (PMID 19845433)

Pirinixic acid results in decreased activity of protein:
- ACOX1, CAT (PMID 19571398)
- ABCB11 (PMID 20829430)
- AKR1B1 (PMID 17194029)
- AKR1B10 (PMID 18325492)
- NR1I3 (PMID 17962186)

Pirinixic acid analog results in decreased activity of protein:
- ALOX5 (PMID 18710209)
- PTGES (PMID 19686721)
- PTGES2 (PMID 19058328)

Pirinixic acid results in decreased expression of protein:
- APOA1 (PMID 19883121)
- CGB3 (PMID 19571398)
- CYP2C8 (PMID 29960002)

Pirinixic acid affects the expression of protein:
- CYP2J2, EPHX2 (PMID 29960002)
- GJA1 (PMID 25799571)

Pirinixic acid binds to protein:
- PPARA, PPARG (PMID 35752307)

Pirinixic acid results in decreased activity of protein mutant form:
- AKR1B10 (PMID 18325492)

Pirinixic acid results in increased susceptibility to protein:
- IL1B (PMID 20884859)

Pirinixic acid results in increased stability of mRNA:
- NPHS1 (PMID 16288986)

Pirinixic acid results in increased secretion of protein:
- SERPINE1 (PMID 10364093)

Interactions in context:
- [pirinixic acid binds to and results in increased activity of PPARA protein] which results in decreased expression of AAAS mRNA (PMID 19710929)
- [pirinixic acid binds to and results in increased activity of PPARA protein] which results in increased expression of AADAC mRNA (PMID 19710929)
- [pirinixic acid binds to and results in increased activity of PPARA protein] which results in decreased expression of AAMP mRNA (PMID 19710929)
- [pirinixic acid binds to and results in increased activity of PPARA protein] which results in decreased expression of ABAT mRNA (PMID 19710929)
- [pirinixic acid binds to and results in increased activity of PPARA protein] which results in increased expression of ABCA1 mRNA (PMID 12595494)
- [pirinixic acid binds to and results in increased activity of PPARA protein] which results in increased expression of ABCB1 mRNA (PMID 19710929)
- [pirinixic acid binds to and results in increased activity of PPARA protein] which results in increased expression of ABCC2 mRNA (PMID 19710929)
- [pirinixic acid binds to and results in increased activity of PPARA protein] which results in increased expression of ABCC3 mRNA (PMID 19710929)
- [pirinixic acid binds to and results in increased activity of PPARA protein] which results in decreased expression of ABCC4 mRNA (PMID 19710929)
- [pirinixic acid binds to and results in increased activity of PPARA protein] which results in increased expression of ABCD2 mRNA (PMID 19710929)
- [pirinixic acid binds to and results in increased activity of PPARA protein] which results in decreased expression of ABCG1 mRNA (PMID 19710929)
- [pirinixic acid binds to and results in increased activity of PPARA protein] which results in increased expression of ABCG2 mRNA (PMID 19710929)
- [pirinixic acid binds to and results in increased activity of PPARA protein] which results in increased expression of ABHD15 mRNA (PMID 19710929)
- [pirinixic acid binds to and results in increased activity of PPARA protein] which results in increased expression of ABHD2 mRNA (PMID 19710929)
- [pirinixic acid binds to and results in increased activity of PPARA protein] which results in increased expression of ABHD4 mRNA (PMID 19710929)
- [pirinixic acid binds to and results in increased activity of PPARA protein] which results in decreased expression of ABHD5 mRNA (PMID 19710929)
- [pirinixic acid binds to and results in increased activity of PPARA protein] which results in increased expression of ABHD8 mRNA (PMID 19710929)
- [pirinixic acid binds to and results in increased activity of PPARA protein] which results in decreased expression of ACAD9 mRNA (PMID 19710929)
- [pirinixic acid binds to and results in increased activity of PPARA protein] which results in increased expression of ACADM mRNA (PMID 19710929)
- [pirinixic acid binds to and results in increased activity of PPARA protein] which results in increased expression of ACBD4 mRNA (PMID 19710929)
- [pirinixic acid binds to and results in increased activity of PPARA protein] which results in decreased expression of ACD mRNA (PMID 19710929)
- [pirinixic acid binds to and results in increased activity of PPARA protein] which results in decreased expression of ACE2 mRNA (PMID 19710929)
- [pirinixic acid binds to and results in increased activity of PPARA protein] which results in decreased expression of ACHE mRNA (PMID 19710929)
- [pirinixic acid binds to and results in increased activity of PPARA protein] which results in decreased expression of ACOT7 mRNA (PMID 19710929)
- [pirinixic acid co-treated with PPARA protein] results in increased expression of ACOX2 mRNA (PMID 28242381)
- [pirinixic acid binds to and results in increased activity of PPARA protein] which results in increased expression of ACSL1 mRNA (PMID 19710929)
- Betulinic Acid inhibits the reaction [pirinixic acid results in increased expression of ACSL4 mRNA] (PMID 39067772)
- [pirinixic acid binds to and results in increased activity of PPARA protein] which results in increased expression of ACSL5 mRNA (PMID 19710929)
- [pirinixic acid binds to and results in increased activity of PPARA protein] which results in increased expression of ACSM3 mRNA (PMID 19710929)
- [pirinixic acid binds to and results in increased activity of PPARA protein] which results in decreased expression of ACTG2 mRNA (PMID 19710929)
- [pirinixic acid binds to and results in increased activity of PPARA protein] which results in decreased expression of ACY3 mRNA (PMID 19710929)
- [pirinixic acid binds to and results in increased activity of PPARA protein] which results in decreased expression of ADAM15 mRNA (PMID 19710929)
- [pirinixic acid binds to and results in increased activity of PPARA protein] which results in decreased expression of ADAP2 mRNA (PMID 19710929)
- [pirinixic acid binds to and results in increased activity of PPARA protein] which results in decreased expression of ADI1 mRNA (PMID 19710929)
- [pirinixic acid binds to and results in increased activity of PPARA protein] which results in increased expression of AFAP1 mRNA (PMID 19710929)
- [pirinixic acid binds to and results in increased activity of PPARA protein] which results in increased expression of AFAP1L1 mRNA (PMID 19710929)
- [pirinixic acid binds to and results in increased activity of PPARA protein] which results in decreased expression of AFM mRNA (PMID 19710929)
- [pirinixic acid binds to and results in increased activity of PPARA protein] which results in decreased expression of AFP mRNA (PMID 19710929)
- [pirinixic acid binds to and results in increased activity of PPARA protein] which results in increased expression of AGPS mRNA (PMID 19710929)
- [pirinixic acid binds to and results in increased activity of PPARA protein] which results in increased expression of AGXT mRNA (PMID 19710929)
- [Methylcholanthrene co-treated with pirinixic acid] results in increased expression of AHR protein (PMID 16137816)
- [pirinixic acid binds to and results in increased activity of PPARA protein] which results in increased expression of AK3 mRNA (PMID 19710929)
- [pirinixic acid binds to and results in increased activity of PPARA protein] which results in decreased expression of AKAP9 mRNA (PMID 19710929)
- [pirinixic acid binds to and results in increased activity of PPARA protein] which results in increased expression of AKR1B10 mRNA (PMID 19710929)
- pirinixic acid inhibits the reaction [AKR1B10 protein results in increased reduction of Daunorubicin] (PMID 19028477)
- pirinixic acid inhibits the reaction [AKR1B10 protein results in increased reduction of Glyceraldehyde] (PMID 19028477)
- [pirinixic acid binds to and results in increased activity of PPARA protein] which results in increased expression of AKR1C1 mRNA (PMID 19710929)
- [pirinixic acid binds to and results in increased activity of PPARA protein] which results in decreased expression of AKR7A2 mRNA (PMID 19710929)
- [pirinixic acid binds to and results in increased activity of PPARA protein] which results in increased expression of ALAS1 mRNA (PMID 19710929)
- [pirinixic acid binds to and results in increased activity of PPARA protein] which results in increased expression of ALDH3A1 mRNA (PMID 19710929)
- [pirinixic acid binds to and results in increased activity of PPARA protein] which results in decreased expression of ALDH6A1 mRNA (PMID 19710929)
- [pirinixic acid binds to and results in increased activity of PPARA protein] which results in decreased expression of ALDH7A1 mRNA (PMID 19710929)
- [pirinixic acid binds to and results in increased activity of PPARA protein] which results in decreased expression of ALG3 mRNA (PMID 19710929)
- [pirinixic acid binds to and results in increased activity of PPARA protein] which results in increased expression of ANAPC10 mRNA (PMID 19710929)
- [pirinixic acid binds to and results in increased activity of PPARA protein] which results in increased expression of ANGPTL1 mRNA (PMID 19710929)
- [pirinixic acid binds to and results in increased activity of PPARA protein] which results in increased expression of ANKEF1 mRNA (PMID 19710929)
- [pirinixic acid binds to and results in increased activity of PPARA protein] which results in decreased expression of ANKRD1 mRNA (PMID 19710929)
- [pirinixic acid binds to and results in increased activity of PPARA protein] which results in increased expression of ANKRD11 mRNA (PMID 19710929)
- [pirinixic acid binds to and results in increased activity of PPARA protein] which results in increased expression of ANKRD13A mRNA (PMID 19710929)
- [pirinixic acid binds to and results in increased activity of PPARA protein] which results in decreased expression of ANKRD13D mRNA (PMID 19710929)
- [pirinixic acid binds to and results in increased activity of PPARA protein] which results in increased expression of ANKRD35 mRNA (PMID 19710929)
- [pirinixic acid binds to and results in increased activity of PPARA protein] which results in increased expression of ANKRD44 mRNA (PMID 19710929)
- [pirinixic acid binds to and results in increased activity of PPARA protein] which results in decreased expression of ANO7 mRNA (PMID 19710929)
- [pirinixic acid binds to and results in increased activity of PPARA protein] which results in decreased expression of ANXA10 mRNA (PMID 19710929)
- [pirinixic acid binds to and results in increased activity of PPARA protein] which results in decreased expression of ANXA13 mRNA (PMID 19710929)
- [pirinixic acid binds to and results in increased activity of PPARA protein] which results in decreased expression of ANXA9 mRNA (PMID 19710929)
- [pirinixic acid binds to and results in increased activity of PPARA protein] which results in increased expression of AP3S2 mRNA (PMID 19710929)
- [pirinixic acid binds to and results in increased activity of PPARA protein] which results in increased expression of APBB1IP mRNA (PMID 19710929)
- [pirinixic acid binds to and results in increased activity of PPARA protein] which results in decreased expression of APLF mRNA (PMID 19710929)
- [pirinixic acid binds to and results in increased activity of PPARA protein] promotes the reaction [APOA1 protein results in increased transport of Cholesterol] (PMID 12595494)
- [pirinixic acid co-treated with SB 203580] inhibits the reaction [TNF protein results in decreased expression of APOA1 mRNA] (PMID 19883121)
- [pirinixic acid co-treated with U 0126] inhibits the reaction [TNF protein results in decreased expression of APOA1 mRNA] (PMID 19883121)
- [pirinixic acid binds to and results in increased activity of PPARA protein] which results in increased expression of APOA2 mRNA (PMID 19710929)
- [pirinixic acid binds to and results in increased activity of PPARA protein] which results in increased expression of APOA5 mRNA (PMID 19710929)
- [pirinixic acid binds to and results in increased activity of PPARA protein] which results in increased expression of APOBEC4 mRNA (PMID 19710929)
- [pirinixic acid binds to and results in increased activity of PPARA protein] which results in decreased expression of APRT mRNA (PMID 19710929)
- [pirinixic acid binds to and results in increased activity of PPARA protein] which results in increased expression of AQP3 mRNA (PMID 19710929)
- [pirinixic acid binds to and results in increased activity of PPARA protein] which results in decreased expression of ARF5 mRNA (PMID 19710929)
- [pirinixic acid binds to and results in increased activity of PPARA protein] which results in increased expression of ARFIP2 mRNA (PMID 19710929)
- [pirinixic acid binds to and results in increased activity of PPARA protein] which results in decreased expression of ARHGAP18 mRNA (PMID 19710929)
- [pirinixic acid binds to and results in increased activity of PPARA protein] which results in increased expression of ARHGAP21 mRNA (PMID 19710929)
- [pirinixic acid binds to and results in increased activity of PPARA protein] which results in decreased expression of ARHGAP23 mRNA (PMID 19710929)
- [pirinixic acid binds to and results in increased activity of PPARA protein] which results in increased expression of ARHGAP24 mRNA (PMID 19710929)
- [pirinixic acid binds to and results in increased activity of PPARA protein] which results in decreased expression of ARHGEF16 mRNA (PMID 19710929)
- [pirinixic acid binds to and results in increased activity of PPARA protein] which results in increased expression of ARHGEF40 mRNA (PMID 19710929)
- [pirinixic acid binds to and results in increased activity of PPARA protein] which results in decreased expression of ARHGEF6 mRNA (PMID 19710929)
- [pirinixic acid binds to and results in increased activity of PPARA protein] which results in decreased expression of ARID5B mRNA (PMID 19710929)
- [pirinixic acid binds to and results in increased activity of PPARA protein] which results in increased expression of ARK2C mRNA (PMID 19710929)
- [pirinixic acid binds to and results in increased activity of PPARA protein] which results in decreased expression of ARL3 mRNA (PMID 19710929)
- [pirinixic acid binds to and results in increased activity of PPARA protein] which results in increased expression of ARL5B mRNA (PMID 19710929)
- [pirinixic acid binds to and results in increased activity of PPARA protein] which results in decreased expression of ARMC3 mRNA (PMID 19710929)
- [pirinixic acid binds to and results in increased activity of PPARA protein] which results in increased expression of ARMC6 mRNA (PMID 19710929)
- [pirinixic acid binds to and results in increased activity of PPARA protein] which results in decreased expression of ARMC9 mRNA (PMID 19710929)
- [pirinixic acid binds to and results in increased activity of PPARA protein] which results in increased expression of ARMCX2 mRNA (PMID 19710929)
- [pirinixic acid binds to and results in increased activity of PPARA protein] which results in decreased expression of ARPC4 mRNA (PMID 19710929)
- [pirinixic acid binds to and results in increased activity of PPARA protein] which results in increased expression of ARPP21 mRNA (PMID 19710929)
- [pirinixic acid binds to and results in increased activity of PPARA protein] which results in increased expression of ARRDC4 mRNA (PMID 19710929)
- [pirinixic acid binds to and results in increased activity of PPARA protein] which results in decreased expression of ART4 mRNA (PMID 19710929)
- [pirinixic acid binds to and results in increased activity of PPARA protein] which results in increased expression of ARV1 mRNA (PMID 19710929)
- [pirinixic acid binds to and results in increased activity of PPARA protein] which results in decreased expression of ASB9 mRNA (PMID 19710929)
- [pirinixic acid binds to and results in increased activity of PPARA protein] which results in decreased expression of ASCL1 mRNA (PMID 19710929)
- [pirinixic acid binds to and results in increased activity of PPARA protein] which results in increased expression of ASGR1 mRNA (PMID 19710929)
- [pirinixic acid binds to and results in increased activity of PPARA protein] which results in decreased expression of ASIC4 mRNA (PMID 19710929)
- [pirinixic acid binds to and results in increased activity of PPARA protein] which results in decreased expression of ASL mRNA (PMID 19710929)
- [pirinixic acid binds to and results in increased activity of PPARA protein] which results in increased expression of ASPA mRNA (PMID 19710929)
- [pirinixic acid binds to and results in increased activity of PPARA protein] which results in increased expression of ASPH mRNA (PMID 19710929)
- [pirinixic acid binds to and results in increased activity of PPARA protein] which results in increased expression of ASZ1 mRNA (PMID 19710929)
- [pirinixic acid binds to and results in increased activity of PPARA protein] which results in decreased expression of ATAD2 mRNA (PMID 19710929)
- [pirinixic acid binds to and results in increased activity of PPARA protein] which results in increased expression of ATF7IP2 mRNA (PMID 19710929)
- [pirinixic acid binds to and results in increased activity of PPARA protein] which results in decreased expression of ATP1A1 mRNA (PMID 19710929)
- [pirinixic acid binds to and results in increased activity of PPARA protein] which results in decreased expression of ATP1B2 mRNA (PMID 19710929)
- [pirinixic acid binds to and results in increased activity of PPARA protein] which results in decreased expression of ATP1B4 mRNA (PMID 19710929)
- [pirinixic acid binds to and results in increased activity of PPARA protein] which results in decreased expression of ATP6V1H mRNA (PMID 19710929)
- [pirinixic acid binds to and results in increased activity of PPARA protein] which results in decreased expression of ATP8B2 mRNA (PMID 19710929)
- [pirinixic acid binds to and results in increased activity of PPARA protein] which results in increased expression of ATP9A mRNA (PMID 19710929)
- [pirinixic acid binds to and results in increased activity of PPARA protein] which results in decreased expression of ATXN3 mRNA (PMID 19710929)
- [pirinixic acid binds to and results in increased activity of PPARA protein] which results in increased expression of AZIN1 mRNA (PMID 19710929)
- [pirinixic acid binds to and results in increased activity of PPARA protein] which results in increased expression of B3GNT9 mRNA (PMID 19710929)
- [pirinixic acid binds to and results in increased activity of PPARA protein] which results in increased expression of B4GALNT1 mRNA (PMID 19710929)
- [pirinixic acid binds to and results in increased activity of PPARA protein] which results in increased expression of B4GALT4 mRNA (PMID 19710929)
- [pirinixic acid binds to and results in increased activity of PPARA protein] which results in decreased expression of BAD mRNA (PMID 19710929)
- [pirinixic acid binds to and results in increased activity of PPARA protein] which results in increased expression of BATF2 mRNA (PMID 19710929)
- [pirinixic acid binds to and results in increased activity of PPARA protein] which results in decreased expression of BBS12 mRNA (PMID 19710929)
- [pirinixic acid binds to and results in increased activity of PPARA protein] which results in decreased expression of BCAR1 mRNA (PMID 19710929)
- [pirinixic acid binds to and results in increased activity of PPARA protein] which results in decreased expression of BCAT2 mRNA (PMID 19710929)
- [pirinixic acid binds to and results in increased activity of PPARA protein] which results in decreased expression of BCHE mRNA (PMID 19710929)
- [pirinixic acid binds to and results in increased activity of PPARA protein] which results in decreased expression of BCL2L12 mRNA (PMID 19710929)
- [pirinixic acid binds to and results in increased activity of PPARA protein] which results in decreased expression of BCL7C mRNA (PMID 19710929)
- [pirinixic acid binds to and results in increased activity of PPARA protein] which results in increased expression of BET1 mRNA (PMID 19710929)
- [pirinixic acid binds to and results in increased activity of PPARA protein] which results in decreased expression of BHMT mRNA (PMID 19710929)
- [pirinixic acid binds to and results in increased activity of PPARA protein] which results in increased expression of BHMT2 mRNA (PMID 19710929)
- [pirinixic acid binds to and results in increased activity of PPARA protein] which results in increased expression of BICC1 mRNA (PMID 19710929)
- [pirinixic acid binds to and results in increased activity of PPARA protein] which results in decreased expression of BICDL2 mRNA (PMID 19710929)
- [pirinixic acid binds to and results in increased activity of PPARA protein] which results in decreased expression of BIN3 mRNA (PMID 19710929)
- [pirinixic acid binds to and results in increased activity of PPARA protein] which results in increased expression of BLMH mRNA (PMID 19710929)
- [pirinixic acid binds to and results in increased activity of PPARA protein] which results in decreased expression of BLVRA mRNA (PMID 19710929)
- [pirinixic acid binds to and results in increased activity of PPARA protein] which results in decreased expression of BMAL2 mRNA (PMID 19710929)
- [pirinixic acid binds to and results in increased activity of PPARA protein] which results in decreased expression of BMP15 mRNA (PMID 19710929)
- [pirinixic acid binds to and results in increased activity of PPARA protein] which results in decreased expression of BMP2 mRNA (PMID 19710929)
- [pirinixic acid binds to and results in increased activity of PPARA protein] which results in decreased expression of BMP2K mRNA (PMID 19710929)
- [pirinixic acid binds to and results in increased activity of PPARA protein] which results in decreased expression of BRAF mRNA (PMID 19710929)
- [pirinixic acid binds to and results in increased activity of PPARA protein] which results in increased expression of BRD7 mRNA (PMID 19710929)
- [pirinixic acid binds to and results in increased activity of PPARA protein] which results in decreased expression of BRINP3 mRNA (PMID 19710929)
- [pirinixic acid binds to and results in increased activity of PPARA protein] which results in decreased expression of BRMS1 mRNA (PMID 19710929)
- [pirinixic acid binds to and results in increased activity of PPARA protein] which results in increased expression of BRWD3 mRNA (PMID 19710929)
- [pirinixic acid binds to and results in increased activity of PPARA protein] which results in decreased expression of BTBD10 mRNA (PMID 19710929)
- [pirinixic acid binds to and results in increased activity of PPARA protein] which results in decreased expression of BTBD6 mRNA (PMID 19710929)
- [pirinixic acid binds to and results in increased activity of PPARA protein] which results in decreased expression of BUB1B mRNA (PMID 19710929)
- [pirinixic acid binds to and results in increased activity of PPARA protein] which results in decreased expression of BZW2 mRNA (PMID 19710929)
- [pirinixic acid binds to and results in increased activity of PPARA protein] which results in increased expression of C1QA mRNA (PMID 19710929)
- [pirinixic acid binds to and results in increased activity of PPARA protein] which results in increased expression of C2CD2 mRNA (PMID 19710929)
- [pirinixic acid binds to and results in increased activity of PPARA protein] which results in decreased expression of C8G mRNA (PMID 19710929)
- [pirinixic acid binds to and results in increased activity of PPARA protein] which results in increased expression of CA11 mRNA (PMID 19710929)
- [pirinixic acid binds to and results in increased activity of PPARA protein] which results in increased expression of CA12 mRNA (PMID 19710929)
- [pirinixic acid binds to and results in increased activity of PPARA protein] which results in decreased expression of CA2 mRNA (PMID 19710929)
- [pirinixic acid binds to and results in increased activity of PPARA protein] which results in decreased expression of CABP2 mRNA (PMID 19710929)
- [pirinixic acid binds to and results in increased activity of PPARA protein] which results in increased expression of CACNG7 mRNA (PMID 19710929)
- [pirinixic acid binds to and results in increased activity of PPARA protein] which results in decreased expression of CALM1 mRNA (PMID 19710929)
- [pirinixic acid binds to and results in increased activity of PPARA protein] which results in decreased expression of CALM3 mRNA (PMID 19710929)
- [pirinixic acid binds to and results in increased activity of PPARA protein] which results in decreased expression of CALML4 mRNA (PMID 19710929)
- [pirinixic acid binds to and results in increased activity of PPARA protein] which results in decreased expression of CAMK2A mRNA (PMID 19710929)
- [pirinixic acid binds to and results in increased activity of PPARA protein] which results in decreased expression of CAPN10 mRNA (PMID 19710929)
- [pirinixic acid binds to and results in increased activity of PPARA protein] which results in decreased expression of CAPN5 mRNA (PMID 19710929)
- [pirinixic acid binds to and results in increased activity of PPARA protein] which results in decreased expression of CAPN6 mRNA (PMID 19710929)
